Organism: Saccharomyces cerevisiae S288C
EC: 4.4.1.1

Reactions catalysed:
Water + L-Cystathionine => Ammonium + L-Cysteine + 2-Ketobutyric acid
L-Cysteine => Hydrogen sulfide + Hydrogen Ion + 2-aminoprop-2-enoate

Enzyme or complex: cystathionine gamma-lyase (CYS3, UniProt P31373)